HBV pol to IFN signaling pathway
KEGG network element N00558, Homo sapiens
Type: Pathogen

Definition
P -| (STAT1+STAT2)

Steps
Step 1: P inhibits (STAT1+STAT2).

Perturbants
- K21037 (P)  P; Hepadnavirus DNA polymerase / reverse transcriptase / RNase H

Genes
- STAT1; signal transducer and activator of transcription 1 (GeneID 6772)
- STAT2; signal transducer and activator of transcription 2 (GeneID 6773)

Network maps
- TLR signaling (nt06517)
- Hepatocellular carcinoma (nt06263)
- Hepatitis B virus (HBV) (nt06162)

Pathways
- Hepatitis B (hsa05161)

Diseases
- Hepatocellular carcinoma (H00048)

References
- Dandri M and Locarnini S. New insight in the pathobiology of hepatitis B virus infection. Gut 61 Suppl 1:i6-17 (2012) doi:10.1136/gutjnl-2012-302056
- Wu M et al. Hepatitis B virus polymerase inhibits the interferon-inducible MyD88 promoter by blocking nuclear translocation of Stat1. J Gen Virol 88:3260-9 (2007) doi:10.1099/vir.0.82959-0
- Ortega-Prieto AM and Dorner M. Immune Evasion Strategies during Chronic Hepatitis B and C Virus Infection. Vaccines (Basel) 5:24 (2017) doi:10.3390/vaccines5030024
